# RTP Type O
Class: catalytic receptor
Family: Receptor tyrosine phosphatase (RTP) family
Genes: human PTPRO; mouse Ptpro; rat Ptpro

Ligands:
compound 1 [PMID: 19233845] (inhibitor, inhibition, non-selective; pKi 6.9; human; PMID 19233845)
compound 30k [PMID: 42046270] (inhibitor, inhibition; pIC50 6.8; human; PMID 42046270)